Signaling downstream of RAS mutants

Organism: Homo sapiens
Source: Reactome R-HSA-9649948

Parent pathway: Signaling by RAS mutants

Disease-causing mutations in RAS favour the active RAS:GTP bound form and yield constitutively active forms of the protein (reviewed in Prior et al, 2011; Maertens and Cichowski, 2014). Mutations in RAS contribute to cellular proliferation, transformation and survival by activating the MAPK signaling pathway, the AKT pathway and the RAL GDS pathway, among others (reviewed in Stephen et al, 2014; Pylayeva-Gupta et al, 2011)
References, PMID: 21993244, 24814062, 22589270, 24651010

Steps in order:

1. RAS mutants bind inactive RAF
Downstream of oncogenic RAS, a number of pathways are activated in a cancer- and tissue-specific manner. Common effectors include the PI3K/AKT pathway, the RAL GDS pathway and the canonical RAF/MEK/ERK pathway (reviewed in Prior et al, 2012; Pylayeva-Gupta et al, 2011; Stephen et al, 2014). Activation of the RAF/MEK/ERK pathway depends on the recruitment and activation of RAF downstream of oncogenic RAS, although the extent of pathway activation and the importance of the different RAF genes varies among cancer types. For instance, RAF1 (also known as CRAF) is necessary for onset of RAS-driven non-small cell lung cancer and melanoma, but is dispensable in RAS-driven pancreatic ductal adenocarcinoma (Dumaz et al, 2006; Heidorn et al, 2010; Blasco et al, 2011; Karreth et al, 2011; Eser et al, 2013). And although BRAF activity is not required in RAS-driven melanoma as assessed by siRNA knockdown, in the presence of BRAF inhibitors, BRAF paradoxically contributes to pathway activation through dimerization-dependent activation of RAF1 (Dumaz et al, 2006; Heidorn et al, 2010; Poulikakos et al, 2010; Hatzivassiliou et al, 2010; reviewed in Dumaz, 2011; Lito et al, 2013).
Equation: RAS mutants:GTP [plasma membrane] + inactive RAF1,BRAF [cytosol] -> RAS mutants:GTP:RAF [plasma membrane]
Activators (+): PHB (PHB1)(1-272) [cytosol]
Where:
  RAS mutants:GTP = complex of GTP, RAS mutants
  RAS mutants = any of RAS GEF mutants, RAS GTPase mutants
  RAS GEF mutants = any of KRAS A146T, KRAS K147E, KRAS V14I, KRAS Q22E, KRAS F156L, KRAS A146P, KRAS A146S, KRAS A146V, KRAS K147N, KRAS K147T, KRAS V14G
  RAS GTPase mutants = any of KRAS G12A, KRAS G12D, KRAS G12R, KRAS G12V, KRAS G12C, KRAS G13D, KRAS P34L, KRAS P34R, KRAS Q61H, NRAS G12D, NRAS G12S, NRAS G13D, NRAS Q61K, NRAS Q61R, HRAS G12V, HRAS G12S, HRAS G13R, HRAS Q61L, HRAS Q61R, HRAS Q61K, KRAS V14I, KRAS T58I, KRAS D153V, NRAS Q61L, KRAS G12S, KRAS G13A, KRAS G13C, KRAS G13R, KRAS G13S, KRAS G13V, KRAS K5N, KRAS Q61K, KRAS Q61R, KRAS Q61L, NRAS G12A, NRAS G12C, NRAS G12R, NRAS G12V, NRAS G13C, NRAS G13R, NRAS G13V, NRAS Q61H, NRAS Q61P
  inactive RAF1,BRAF = any of p-S621 RAF1:YWHAB, p-S445, S729-BRAF:YWHAB
  p-S621 RAF1:YWHAB = complex of p-S621-RAF1, YWHAB
  p-S621-RAF1: with O-phospho-L-serine at 621
  p-S445, S729-BRAF:YWHAB = complex of p-S446,S729-BRAF, YWHAB
  p-S446,S729-BRAF: with O-phospho-L-serine at 446, O-phospho-L-serine at 729
  RAS mutants:GTP:RAF = complex of RAS mutants:GTP, 'activator' BRAF/RAF1
  'activator' BRAF/RAF1 = any of p-S621 RAF1:YWHAB, p-S445, S729-BRAF:YWHAB
References, PMID: 20141835, 24202393, 17018604, 21993244, 20130576, 22292133, 23453624, 22043453, 20179705, 22589270, 24651010, 21514245
Follows, from another pathway: RAS GTPase mutants don't hydrolyze GTP (in Signaling by RAS GTPase mutants)
Followed by: step 2, step 7

2. RAF is phosphorylated downstream of oncogenic RAS
In many cancer types, RAF1 (also known as CRAF) appears to be a critical initial effector of the ERK pathway downstream of activated RAS and also mediates pathway activation in the presence of WT BRAF plus BRAF inhibitors (Rushworth et al, 2006; Dumaz et al, 2006; Garnett et al, 2005; Karreth et al, 2011; Poulikakos et al, 2010; Heidorn et al, 2010; Roring et al, 2012; reviewed in Samatar et al, 2014; Lito et al, 2013). This activation depends largely on heterodimerization with BRAF, although homodimers also contribute (Weber et al, 2001; Rushworth et al, 2006). Activation of RAF downstream of mutant RAS appears to require full phosphorylation of the N-region and the activation loop, unlike the case in BRAF mutant cells, where RAF N-loop phosphorylation is dispensable (Garnett et al, 2005).
Equation: 4 ATP [cytosol] + RAS mutants:GTP:RAF homo/heterodimer [plasma membrane] -> 4 ADP [cytosol] + RAS mutants:GTP:p-RAF homo/heterodimer [plasma membrane]
Catalysed by: RAF activating kinases [cytosol], protein serine/threonine/tyrosine kinase activity (EC 2.7.12.1)
Where:
  RAS mutants:GTP:RAF homo/heterodimer = complex of RAS mutants:GTP, RAF/BRAF homo/heterodimer
  RAF/BRAF homo/heterodimer = any of p-S621 RAF1:YWHAB dimer, p-S445, S729 BRAF:YWHAB dimer, p-S621 RAF1:p-S445, S729 BRAF:YWHAB
  p-S621 RAF1:YWHAB dimer = complex of 2 p-S621 RAF1:YWHAB
  p-S445, S729 BRAF:YWHAB dimer = complex of 2 p-S445, S729-BRAF:YWHAB
  p-S621 RAF1:p-S445, S729 BRAF:YWHAB = complex of p-S621 RAF1:YWHAB, p-S445, S729-BRAF:YWHAB
  RAS mutants:GTP:p-RAF homo/heterodimer = complex of p-RAF/BRAF homo/heterodimer, RAS mutants:GTP
  p-RAF/BRAF homo/heterodimer = any of p-S338,T491,S494,S621 RAF1:YWHAB dimer, p-S445,T599,S602,S729 BRAF:YWHAB dimer, p-S338:Y341,T491,S494 RAF1:YWHAB:p-S445,T599,S602,S729 BRAF:YWHAB dimer
  p-S338,T491,S494,S621 RAF1:YWHAB dimer = complex of 2 p-S338,Y341,T491,S494,S621 RAF1:YWHAB
  p-S338,Y341,T491,S494,S621 RAF1:YWHAB = complex of p-S338,Y341,T491,S494,S621 RAF1, YWHAB
  p-S338,Y341,T491,S494,S621 RAF1: with O-phospho-L-serine at 621, O4'-phospho-L-tyrosine at 341, O-phospho-L-serine at 338, O-phospho-L-threonine at 491, O-phospho-L-serine at 494
  p-S445,T599,S602,S729 BRAF:YWHAB dimer = complex of 2 p-S445,T599,S602,S729 BRAF:YWHAB
  p-S445,T599,S602,S729 BRAF:YWHAB = complex of p-S446,T599,S602,S729 BRAF, YWHAB
  p-S446,T599,S602,S729 BRAF: with O-phospho-L-serine at 446, O-phospho-L-serine at 729, O-phospho-L-threonine at 599, O-phospho-L-serine at 602
  p-S338:Y341,T491,S494 RAF1:YWHAB:p-S445,T599,S602,S729 BRAF:YWHAB dimer = complex of p-S445,T599,S602,S729 BRAF:YWHAB, p-S338,Y341,T491,S494,S621 RAF1:YWHAB
  RAF activating kinases = any of p-S299,S302,T452,T455,S582 ARAF, p-S338,Y341,T491,S494,S621 RAF1, p-S446,T599,S602,S729 BRAF, MyrG-p-Y419-SRC, JAK2, p-2S MAP2K homo/heterodimers, p-T286-CaMKII dodecamer:CALM1:4xCa2+
  p-S299,S302,T452,T455,S582 ARAF: with O-phospho-L-serine at 582, O-phospho-L-serine at 299, O4'-phospho-L-tyrosine at 302, O-phospho-L-threonine at 452, O-phospho-L-threonine at 455
  MyrG-p-Y419-SRC: with N-myristoylglycine at 2, O4'-phospho-L-tyrosine at 419
  p-2S MAP2K homo/heterodimers = any of p-2S MAP2K1:p-2S MAPK2K2 heterodimer, p-S218,S222 MAP2K1 dimer, p-S222,S226 MAP2K2 dimer
  p-2S MAP2K1:p-2S MAPK2K2 heterodimer = complex of p-S218,S222-MAP2K1, p-S222,S226-MAP2K2
  p-S218,S222-MAP2K1: with O-phospho-L-serine at 218, O-phospho-L-serine at 222
  p-S222,S226-MAP2K2: with O-phospho-L-serine at 222, O-phospho-L-serine at 226
  p-S218,S222 MAP2K1 dimer = complex of 2 p-S218,S222-MAP2K1
  p-S222,S226 MAP2K2 dimer = complex of 2 p-S222,S226-MAP2K2
  p-T286-CaMKII dodecamer:CALM1:4xCa2+ = complex of 12 CALM1:4xCa2+, p-T286-CAMK2 dodecamer
  CALM1:4xCa2+ = complex of 4 Ca2+, CALM1
  p-T286-CAMK2 dodecamer = complex of 12 p-T286-CAMK2A,p-T287-CAMK2B,(p-T287-CAMK2D,p-T287-CAMK2G)
  p-T286-CAMK2A,p-T287-CAMK2B,(p-T287-CAMK2D,p-T287-CAMK2G) = any of p-T286-CAMK2A, p-T287-CAMK2B, p-T287-CAMK2D, p-T287-CAMK2G
  p-T286-CAMK2A: with O-phospho-L-threonine at 286
  p-T287-CAMK2B: with O-phospho-L-threonine at 287
  p-T287-CAMK2D: with O-phospho-L-threonine at 287
  p-T287-CAMK2G: with O-phospho-L-threonine at 287
References, PMID: 20141835, 24202393, 17018604, 25435214, 11325826, 22510884, 16508002, 16364920, 22043453, 20179705
Followed by: step 3

3. Mutant RAS:p-RAF complexes bind MAP2Ks and MAPKs
RAF dimerization and phosphorylation downstream of oncogenic RAS and RAF mutations is associated with increased MAP2K and MAPK phosphorylation (Wan et al, 2004; Garnett et al, 2005; reviewed in Holderfield et al, 2014). Although the interactions between oncogenic RAS or RAFs and downstream effectors hasn't been studied in detail, these disease pathways are presumed to recruit MAP2Ks and MAPKs in a scaffold-dependent manner similar to WT (reviewed in Matallanas et al, 2011).
Equation: MAP2K homo/heterodimers [cytosol] + RAS mutants:GTP:p-RAF homo/heterodimer [plasma membrane] + RAF/MAPK scaffolds [cytosol] + MAPKs [cytosol] -> mutant RAS:GTP:p-RAF:MAP2Ks:MAPKs:scaffold proteins [plasma membrane]
Negative regulators: p21 RAS:GTP:activated RAF1 homo/heterodimer:PEBP1 [plasma membrane]
Where:
  MAP2K homo/heterodimers = any of MAP2K1 dimer, MAP2K1:MAPK2K2 heterodimer, MAP2K2 dimer
  MAP2K1 dimer = complex of 2 MAP2K1
  MAP2K1:MAPK2K2 heterodimer = complex of MAP2K1, MAP2K2
  MAP2K2 dimer = complex of 2 MAP2K2
  RAF/MAPK scaffolds = any of p-S311 KSR1:MARK3, KSR2, IQGAP1, CNKSR1, CNKSR2, ARRB1, ARRB2, Focal Adhesion/Focal contacts
  p-S311 KSR1:MARK3 = complex of p-S311 KSR1, MARK3
  p-S311 KSR1: with O-phospho-L-serine at 311
  Focal Adhesion/Focal contacts = complex of F-actin, Vinculin bound to alphaIIbbeta3
  Vinculin bound to alphaIIbbeta3 = complex of Vinculin bound to PIP2, Focal complex
  Vinculin bound to PIP2 = complex of VCL(1-1134), PIP2
  PIP2 = 1-phosphatidyl-1D-myo-inositol 4,5-bisphosphate(5-)
  Focal complex = complex of Integrin alphaIIb beta3 ECM ligands, Integrin binding divalent cations, Integrin alphaIIb beta3:p-Y530-SRC:CSK:Talin:RIAM complex
  Integrin alphaIIb beta3 ECM ligands = any of fibrin monomer, FN1(32-2477), VWF(23-763)
  fibrin monomer = complex of 2 FGA, 2 FGB, 2 FGG
  Integrin binding divalent cations = any of Ca2+, Mn2+, Mg2+
  Integrin alphaIIb beta3:p-Y530-SRC:CSK:Talin:RIAM complex = complex of Integrin alphaIIb beta3:p-Y530-SRC:CSK, Talin:RIAM complex
  Integrin alphaIIb beta3:p-Y530-SRC:CSK = complex of p-Y530-SRC:CSK, αIIbβ3
  p-Y530-SRC:CSK = complex of CSK, p(Y530)-SRC
  p(Y530)-SRC: with O4'-phospho-L-tyrosine at 530, N-myristoylglycine at 2
  αIIbβ3 = complex of ITGA2B(32-1039), ITGB3
  Talin:RIAM complex = complex of TLN1, Rap1-GTP:PIP2:RIAM
  Rap1-GTP:PIP2:RIAM = complex of PIP2, APBB1IP, RAP1:GTP
  RAP1:GTP = complex of RAP1, GTP
  RAP1 = any of RAP1A, RAP1B
  MAPKs = any of MAPK1, MAPK3
  mutant RAS:GTP:p-RAF:MAP2Ks:MAPKs:scaffold proteins = complex of MAP2K homo/heterodimers, RAS mutants:GTP:p-RAF homo/heterodimer, RAF/MAPK scaffolds, MAPKs
  p21 RAS:GTP:activated RAF1 homo/heterodimer:PEBP1 = complex of p21RAS:GTP:activated RAF1 homo/heterodimer, PEBP1
  p21RAS:GTP:activated RAF1 homo/heterodimer = complex of p-S338,Y341,T491,S494,S621 RAF1, YWHAB dimer, p21 RAS:GTP, 'activator' RAFs
  YWHAB dimer = complex of 2 YWHAB
  p21 RAS:GTP = complex of GTP, mature p21 RAS
  mature p21 RAS = any of S-Farn-Me-PalmS KRAS4A, S-Farn-Me PalmS NRAS, S-Farn-Me-2xPalmS HRAS, S-Farn-Me KRAS4B
  S-Farn-Me-PalmS KRAS4A: with S-farnesyl-L-cysteine methyl ester at 186, S-palmitoyl-L-cysteine at 180
  S-Farn-Me PalmS NRAS: with S-farnesyl-L-cysteine methyl ester at 186, S-palmitoyl-L-cysteine at 181
  S-Farn-Me-2xPalmS HRAS: with S-farnesyl-L-cysteine methyl ester at 186, S-palmitoyl-L-cysteine at 181, S-palmitoyl-L-cysteine at 184
  S-Farn-Me KRAS4B: with S-farnesyl-L-cysteine methyl ester at 185
  'activator' RAFs = any of p-S446,S729-BRAF, p-S299,S302,T452,T455,S582 ARAF, p-S338,Y341,T491,S494,S621 RAF1, p-S446,T599,S602,S729 BRAF, p-S311,Y602 KSR1
  p-S311,Y602 KSR1: with O-phospho-L-serine at 311, O4'-phospho-L-tyrosine at 602
References, PMID: 21779496, 15035987, 16364920, 24957944
Followed by: step 4

4. Mutant RAS:p-RAF complexes phosphorylate MAP2Ks
MAP2K proteins are phosphorylated downstream of oncogenic RAS mutants; somewhat surprisingly, however, steady state levels of phospho-MAP2K and phospho-MAPKs are not always elevated in cancer cells (reviewed in Ramos, 2008; Neuzillet et al, 2014; Stephen et al, 2014).
Equation: mutant RAS:GTP:p-RAF:MAP2Ks:MAPKs:scaffold proteins [plasma membrane] + 2 ATP [cytosol] -> mutant RAS:GTP:p-RAF:p-2S MAP2Ks:MAPKs:scaffold proteins [plasma membrane] + 2 ADP [cytosol]
Catalysed by: mutant RAS:GTP:p-RAF:MAP2Ks:MAPKs:scaffold proteins [plasma membrane], protein serine/threonine kinase activity (EC 2.7.11.-)
Where:
  mutant RAS:GTP:p-RAF:p-2S MAP2Ks:MAPKs:scaffold proteins = complex of RAS mutants:GTP:p-RAF homo/heterodimer, RAF/MAPK scaffolds, MAPKs, p-2S MAP2K homo/heterodimers
References, PMID: 24121058, 24651010, 18562239
Followed by: step 5

5. Activated MAP2Ks phosphorylate MAPKs downstream of oncogenic RAS
MAPK proteins are phosphorylated downstream of oncogenic RAS mutants; somewhat surprisingly, however, steady state levels of phospho-MAP2K and phospho-MAPKs are not always elevated in cancer cells (reviewed in Ramos, 2008; Neuzillet et al, 2014; Stephen et al, 2014).
Equation: mutant RAS:GTP:p-RAF:p-2S MAP2Ks:MAPKs:scaffold proteins [plasma membrane] + 2 ATP [cytosol] -> mutant RAS:GTP:p-RAF:p-2S MAP2Ks:p-T,Y MAPKs:scaffold proteins [plasma membrane] + 2 ADP [cytosol]
Catalysed by: mutant RAS:GTP:p-RAF:p-2S MAP2Ks:MAPKs:scaffold proteins [plasma membrane], protein serine/threonine/tyrosine kinase activity (EC 2.7.12.1)
Where:
  mutant RAS:GTP:p-RAF:p-2S MAP2Ks:p-T,Y MAPKs:scaffold proteins = complex of p-T,Y MAPKs, RAS mutants:GTP:p-RAF homo/heterodimer, RAF/MAPK scaffolds, p-2S MAP2K homo/heterodimers
  p-T,Y MAPKs = any of p-T202,Y204-MAPK3, p-T185,Y187-MAPK1
  p-T202,Y204-MAPK3: with O-phospho-L-threonine at 202, O4'-phospho-L-tyrosine at 204
  p-T185,Y187-MAPK1: with O-phospho-L-threonine at 185, O4'-phospho-L-tyrosine at 187
References, PMID: 24121058, 24651010, 18562239
Followed by: step 6

6. Dissociation of oncogenic RAS:RAF complex
After phosphorylation by MAP2Ks, the scaffolded kinase complex assembled by oncogenic RAS presumably dissociates, as is the case for WT complexes (reviewed in Lavoie and Therrien et al, 2015; Stephen et al, 2014).
Equation: mutant RAS:GTP:p-RAF:p-2S MAP2Ks:p-T,Y MAPKs:scaffold proteins [plasma membrane] -> p-T,Y MAPKs [cytosol] + RAS mutants:GTP:p-RAF homo/heterodimer [plasma membrane] + RAF/MAPK scaffolds [cytosol] + p-2S MAP2K homo/heterodimers [cytosol]
References, PMID: 25907612, 24651010

7. Homo- or heterodimerization of RAF downstream of mutant RAS
Similar to the WT pathway, activation of RAF downstream of oncogenic RAS depends on homo- or heterodimerization of RAF, although the importance of RAF proteins varies among cancer types (Dumaz et al, 2006; Heidorn et al, 2010; Blasco et al, 2011; Karreth et al, 2011; Eser et al, 2013; Heidorn et al, 2010; Poulikakos et al, 2010; Hatzivassiliou et al, 2010; reviewed in Lito et al, 2013). A notable exception to this requirement for RAF dimerization is BRAF V600E, which is RAS-independent and constitutively active as a monomer (Roring et al, 2012; Brummer et al, 2006; Freeman et al, 2013; Garnett et al, 2005).
Equation: RAS mutants:GTP:RAF [plasma membrane] + inactive RAF1,BRAF [cytosol] -> RAS mutants:GTP:RAF homo/heterodimer [plasma membrane]
Activators (+): MAP3K11 [cytosol]
Negative regulators: BRAP:KSR1:MARK3 [cytosol]
Where:
  BRAP:KSR1:MARK3 = complex of KSR1:MARK3, BRAP
  KSR1:MARK3 = complex of MARK3, KSR1
References, PMID: 24202393, 17018604, 16364920, 23453624, 22043453, 22589270, 20141835, 23352452, 16702958, 21993244, 22510884, 20130576, 20179705, 21514245

Members (43): APBB1IP, ARAF, ARRB1, ARRB2, BRAF, BRAP, CALM1, CAMK2A, CAMK2B, CAMK2D, CAMK2G, CNKSR1, CNKSR2, CSK, FGA, FGB, FGG, FN1, HRAS, IQGAP1, ITGA2B, ITGB3, JAK2, KRAS, KSR1, KSR2, MAP2K1, MAP2K2, MAP3K11, MAPK1, MAPK3, MARK3, NRAS, PEBP1, PHB1, RAF1, RAP1A, RAP1B, SRC, TLN1, VCL, VWF, YWHAB